Curated chemical-gene interactions, Comparative Toxicogenomics Database
Organism: Sparus aurata

The compound results in increased expression of mRNA:
- ALOX5, G6PD, GPX1, GSR, HSP70, HSPA9, IL1A, NR3C1, TNFA, TP53 (PMID 31230093)
- ABHD12, CNR1, CNR2, DAGLA, PGR, TRPV1, ZP1, ZP3 (PMID 30600365)
- LEPA (PMID 29933238)

The compound results in decreased expression of mRNA:
- ABHD6, AGPAT4, CNR1, FASN, GPAM, NPY, SREBF1 (PMID 29933238)
- ABHD4, AR, FAAH, LHR, PPARB, PPARG (PMID 30600365)

The compound results in increased activity of protein:
- CAT (PMID 31230093)
- FAAH (PMID 30600365)

The compound affects the expression of mRNA:
- LEPR (PMID 30600365)

Effects on cell and tissue processes:
- the compound results in increased cortisol biosynthetic process, in Plasma (PMID 31230093)
- the compound results in increased estrogen biosynthetic process, in Plasma (PMID 30600365)
- the compound affects fatty acid derivative metabolic process, in Liver (PMID 29933238)
- the compound affects fatty acid derivative metabolic process, in Brain (PMID 29933238)
- [the compound affects fatty acid derivative metabolic process] which results in decreased abundance of anandamide, in Brain (PMID 29933238)
- [the compound affects fatty acid derivative metabolic process] which results in decreased abundance of anandamide, in Liver (PMID 29933238)
- [the compound affects fatty acid derivative metabolic process] which results in decreased abundance of glyceryl 2-arachidonate, in Brain (PMID 29933238)
- [the compound affects fatty acid derivative metabolic process] which results in decreased abundance of N-oleoylethanolamine, in Liver (PMID 29933238)
- [the compound affects fatty acid derivative metabolic process] which results in decreased abundance of palmidrol, in Brain (PMID 29933238)
- [the compound affects fatty acid derivative metabolic process] which results in decreased abundance of palmidrol, in Liver (PMID 29933238)
- [the compound affects fatty acid derivative metabolic process] which results in increased abundance of N-oleoylethanolamine, in Brain (PMID 29933238)
- the compound results in decreased glycogen biosynthetic process, in Liver (PMID 31230093)
- the compound results in increased lipid biosynthetic process, in Liver (PMID 31230093)
- the compound results in increased lipid droplet formation, in Liver (PMID 29933238)
- the compound results in decreased lipid homeostasis, in Liver (PMID 29933238)
- [the compound results in decreased lipid homeostasis] which results in increased abundance of Fatty Acids, in Liver (PMID 29933238)
- [the compound results in decreased lipid homeostasis] which results in increased abundance of Triglycerides, in Liver (PMID 29933238)
- the compound affects regulation of glycogen metabolic process, in Liver (PMID 29933238)
- [the compound affects regulation of glycogen metabolic process] which results in decreased abundance of Glycogen, in Liver (PMID 29933238)
- the compound results in increased testosterone biosynthetic process, in Plasma (PMID 30600365)

Compound: diisononyl phthalate (MeSH C012125)
